Cell Envelope Biosynthesis in Escherichia coli UMNK88
Subsystem of iUMNK88_1353, a genome-scale metabolic model of Escherichia coli UMNK88. It holds 134 reactions and 51 genes.

1. 3-oxoacyl-[acyl-carrier-protein] reductase (n-C4:0) (3OAR40), EC 1.1.1.100
   Acetoacetyl-ACP + H+ + Nicotinamide adenine dinucleotide phosphate - reduced ⇌ (3R)-3-Hydroxyacyl-[acyl-carrier protein] + Nicotinamide adenine dinucleotide phosphate  (cytosol)
   Genes: fabG

2. 3-hydroxyacyl-[acyl-carrier-protein] dehydratase (n-C4:0) (3HAD40), EC 4.2.1.58
   (3R)-3-Hydroxyacyl-[acyl-carrier protein] → But-2-enoyl-[acyl-carrier protein] + H2O  (cytosol)
   Genes: fabA or fabZ

3. Enoyl-[acyl-carrier-protein] reductase (NADH) (n-C4:0) (EAR40x), EC 2.3.1.-
   But-2-enoyl-[acyl-carrier protein] + H+ + Nicotinamide adenine dinucleotide - reduced → Butyryl-ACP (n-C4:0ACP) + Nicotinamide adenine dinucleotide  (cytosol)
   Genes: UMNK88_1621

4. 3-oxoacyl-[acyl-carrier-protein] synthase (n-C6:0) (3OAS60), EC 2.3.1.86
   Butyryl-ACP (n-C4:0ACP) + H+ + Malonyl-[acyl-carrier protein] → 3-Oxohexanoyl-[acyl-carrier protein] + Acyl carrier protein + CO2  (cytosol)
   Genes: fabF or UMNK88_2876

5. 3-oxoacyl-[acyl-carrier-protein] reductase (n-C6:0) (3OAR60), EC 2.3.1.86, 2.3.1.-, 2.3.1.85, 1.1.1.100
   3-Oxohexanoyl-[acyl-carrier protein] + H+ + Nicotinamide adenine dinucleotide phosphate - reduced ⇌ (R)-3-Hydroxyhexanoyl-[acyl-carrier protein] + Nicotinamide adenine dinucleotide phosphate  (cytosol)
   Genes: fabG

6. 3-hydroxyacyl-[acyl-carrier-protein] dehydratase (n-C6:0) (3HAD60), EC 2.3.1.85, 4.2.1.58, 2.3.1.86, 4.2.1.59, 2.3.1.-
   (R)-3-Hydroxyhexanoyl-[acyl-carrier protein] → H2O + Trans-Hex-2-enoyl-[acyl-carrier protein]  (cytosol)
   Genes: fabA or fabZ

7. Enoyl-[acyl-carrier-protein] reductase (NADH) (n-C6:0) (EAR60x), EC 2.3.1.-
   H+ + Nicotinamide adenine dinucleotide - reduced + Trans-Hex-2-enoyl-[acyl-carrier protein] → Hexanoyl-ACP (n-C6:0ACP) + Nicotinamide adenine dinucleotide  (cytosol)
   Genes: UMNK88_1621

8. 3-oxoacyl-[acyl-carrier-protein] synthase (n-C8:0) (3OAS80), EC 2.3.1.86
   H+ + Hexanoyl-ACP (n-C6:0ACP) + Malonyl-[acyl-carrier protein] → 3-Oxooctanoyl-[acyl-carrier protein] + Acyl carrier protein + CO2  (cytosol)
   Genes: UMNK88_2876 or fabF

9. 3-oxoacyl-[acyl-carrier-protein] reductase (n-C8:0) (3OAR80), EC 2.3.1.86, 2.3.1.-, 2.3.1.85, 1.1.1.100
   3-Oxooctanoyl-[acyl-carrier protein] + H+ + Nicotinamide adenine dinucleotide phosphate - reduced ⇌ (R)-3-Hydroxyoctanoyl-[acyl-carrier protein] + Nicotinamide adenine dinucleotide phosphate  (cytosol)
   Genes: fabG

10. 3-hydroxyacyl-[acyl-carrier-protein] dehydratase (n-C8:0) (3HAD80), EC 2.3.1.85, 4.2.1.58, 2.3.1.86, 4.2.1.61, 4.2.1.59, 2.3.1.-
   (R)-3-Hydroxyoctanoyl-[acyl-carrier protein] → H2O + Trans-Oct-2-enoyl-[acyl-carrier protein]  (cytosol)
   Genes: fabA or fabZ

11. Enoyl-[acyl-carrier-protein] reductase (NADH) (n-C8:0) (EAR80x), EC 2.3.1.-
   H+ + Nicotinamide adenine dinucleotide - reduced + Trans-Oct-2-enoyl-[acyl-carrier protein] → Nicotinamide adenine dinucleotide + Octanoyl-ACP (n-C8:0ACP)  (cytosol)
   Genes: UMNK88_1621

12. 3-oxoacyl-[acyl-carrier-protein] synthase (n-C10:0) (3OAS100), EC 2.3.1.86
   H+ + Malonyl-[acyl-carrier protein] + Octanoyl-ACP (n-C8:0ACP) → 3-Oxodecanoyl-[acyl-carrier protein] + Acyl carrier protein + CO2  (cytosol)
   Genes: UMNK88_2876 or fabF

13. 3-oxoacyl-[acyl-carrier-protein] reductase (n-C10:0) (3OAR100), EC 2.3.1.86, 2.3.1.-, 2.3.1.85, 1.1.1.100
   3-Oxodecanoyl-[acyl-carrier protein] + H+ + Nicotinamide adenine dinucleotide phosphate - reduced ⇌ (R)-3-Hydroxydecanoyl-[acyl-carrier protein] + Nicotinamide adenine dinucleotide phosphate  (cytosol)
   Genes: fabG

14. 3-hydroxyacyl-[acyl-carrier-protein] dehydratase (n-C10:0) (3HAD100), EC 2.3.1.85, 4.2.1.58, 4.2.1.60, 2.3.1.86, 4.2.1.61, 4.2.1.59, 2.3.1.-
   (R)-3-Hydroxydecanoyl-[acyl-carrier protein] → H2O + Trans-Dec-2-enoyl-[acyl-carrier protein]  (cytosol)
   Genes: fabA or fabZ

15. Enoyl-[acyl-carrier-protein] reductase (NADH) (n-C10:0) (EAR100x), EC 2.3.1.-
   H+ + Nicotinamide adenine dinucleotide - reduced + Trans-Dec-2-enoyl-[acyl-carrier protein] → Decanoyl-ACP (n-C10:0ACP) + Nicotinamide adenine dinucleotide  (cytosol)
   Genes: UMNK88_1621

16. 3-oxoacyl-[acyl-carrier-protein] synthase (n-C12:0) (3OAS120), EC 2.3.1.86
   Decanoyl-ACP (n-C10:0ACP) + H+ + Malonyl-[acyl-carrier protein] → 3-Oxododecanoyl-[acyl-carrier protein] + Acyl carrier protein + CO2  (cytosol)
   Genes: fabF or UMNK88_2876

17. 3-oxoacyl-[acyl-carrier-protein] reductase (n-C12:0) (3OAR120), EC 2.3.1.86, 2.3.1.-, 2.3.1.85, 1.1.1.100
   3-Oxododecanoyl-[acyl-carrier protein] + H+ + Nicotinamide adenine dinucleotide phosphate - reduced ⇌ (R)-3-Hydroxydodecanoyl-[acyl-carrier protein] + Nicotinamide adenine dinucleotide phosphate  (cytosol)
   Genes: fabG

18. 3-hydroxyacyl-[acyl-carrier-protein] dehydratase (n-C12:0) (3HAD120), EC 2.3.1.85, 4.2.1.58, 4.2.1.60, 2.3.1.86, 4.2.1.61, 4.2.1.59, 2.3.1.-
   (R)-3-Hydroxydodecanoyl-[acyl-carrier protein] → H2O + Trans-Dodec-2-enoyl-[acyl-carrier protein]  (cytosol)
   Genes: fabZ or fabA

19. Enoyl-[acyl-carrier-protein] reductase (NADH) (n-C12:0) (EAR120x), EC 2.3.1.-
   H+ + Nicotinamide adenine dinucleotide - reduced + Trans-Dodec-2-enoyl-[acyl-carrier protein] → Dodecanoyl-ACP (n-C12:0ACP) + Nicotinamide adenine dinucleotide  (cytosol)
   Genes: UMNK88_1621

20. 3-oxoacyl-[acyl-carrier-protein] synthase (n-C14:0) (3OAS140), EC 2.3.1.86
   Dodecanoyl-ACP (n-C12:0ACP) + H+ + Malonyl-[acyl-carrier protein] → 3-Oxotetradecanoyl-[acyl-carrier protein] + Acyl carrier protein + CO2  (cytosol)
   Genes: UMNK88_2876 or fabF

21. 3-oxoacyl-[acyl-carrier-protein] reductase (n-C14:0) (3OAR140), EC 2.3.1.86, 2.3.1.-, 2.3.1.85, 1.1.1.100
   3-Oxotetradecanoyl-[acyl-carrier protein] + H+ + Nicotinamide adenine dinucleotide phosphate - reduced ⇌ (R)-3-Hydroxytetradecanoyl-[acyl-carrier protein] + Nicotinamide adenine dinucleotide phosphate  (cytosol)
   Genes: fabG

22. 3-hydroxyacyl-[acyl-carrier-protein] dehydratase (n-C14:0) (3HAD140), EC 2.3.1.85, 2.3.1.86, 4.2.1.61, 4.2.1.59, 2.3.1.-
   (R)-3-Hydroxytetradecanoyl-[acyl-carrier protein] → H2O + Trans-Tetradec-2-enoyl-[acyl-carrier protein]  (cytosol)
   Genes: fabA or fabZ

23. Enoyl-[acyl-carrier-protein] reductase (NADH) (n-C14:0) (EAR140x), EC 2.3.1.-
   H+ + Nicotinamide adenine dinucleotide - reduced + Trans-Tetradec-2-enoyl-[acyl-carrier protein] → Myristoyl-ACP (n-C14:0ACP) + Nicotinamide adenine dinucleotide  (cytosol)
   Genes: UMNK88_1621

24. 3-oxoacyl-[acyl-carrier-protein] synthase (n-C16:0) (3OAS160), EC 2.3.1.86
   H+ + Malonyl-[acyl-carrier protein] + Myristoyl-ACP (n-C14:0ACP) → 3-Oxohexadecanoyl-[acyl-carrier protein] + Acyl carrier protein + CO2  (cytosol)
   Genes: UMNK88_2876 or fabF

25. 3-oxoacyl-[acyl-carrier-protein] reductase (n-C16:0) (3OAR160), EC 2.3.1.86, 2.3.1.-, 2.3.1.85, 1.1.1.100
   3-Oxohexadecanoyl-[acyl-carrier protein] + H+ + Nicotinamide adenine dinucleotide phosphate - reduced ⇌ R-3-hydroxypalmitoyl-[acyl-carrier protein] + Nicotinamide adenine dinucleotide phosphate  (cytosol)
   Genes: fabG

26. 3-hydroxyacyl-[acyl-carrier-protein] dehydratase (n-C16:0) (3HAD160), EC 2.3.1.85, 2.3.1.86, 4.2.1.61, 4.2.1.59, 2.3.1.-
   R-3-hydroxypalmitoyl-[acyl-carrier protein] → H2O + Trans-Hexadec-2-enoyl-[acyl-carrier protein]  (cytosol)
   Genes: fabA or fabZ

27. Enoyl-[acyl-carrier-protein] reductase (NADH) (n-C16:0) (EAR160x), EC 1.3.1.9
   H+ + Nicotinamide adenine dinucleotide - reduced + Trans-Hexadec-2-enoyl-[acyl-carrier protein] → Nicotinamide adenine dinucleotide + Palmitoyl-ACP (n-C16:0ACP)  (cytosol)
   Genes: UMNK88_1621

28. 3-oxoacyl-[acyl-carrier-protein] synthase (n-C18:0) (3OAS180), EC 2.3.1.41
   H+ + Malonyl-[acyl-carrier protein] + Palmitoyl-ACP (n-C16:0ACP) → 3-Oxooctadecanoyl-[acyl-carrier protein] + Acyl carrier protein + CO2  (cytosol)
   Genes: fabF or UMNK88_2876

29. 3-oxoacyl-[acyl-carrier-protein] reductase (n-C18:0) (3OAR180), EC 1.1.1.100
   3-Oxooctadecanoyl-[acyl-carrier protein] + H+ + Nicotinamide adenine dinucleotide phosphate - reduced ⇌ (R)-3-Hydroxyoctadecanoyl-[acyl-carrier protein] + Nicotinamide adenine dinucleotide phosphate  (cytosol)
   Genes: fabG

30. 3-hydroxyacyl-[acyl-carrier-protein] dehydratase (n-C18:0) (3HAD180), EC 4.2.1.61, 4.2.1.-, 2.3.1.-
   (R)-3-Hydroxyoctadecanoyl-[acyl-carrier protein] → H2O + Trans-octadec-2-enoyl-[acyl-carrier protein]  (cytosol)
   Genes: fabA or fabZ

31. Enoyl-[acyl-carrier-protein] reductase (NADH) (n-C18:0) (EAR180x), EC 1.3.1.9
   H+ + Nicotinamide adenine dinucleotide - reduced + Trans-octadec-2-enoyl-[acyl-carrier protein] → Nicotinamide adenine dinucleotide + Octadecanoyl-ACP (n-C18:0ACP)  (cytosol)
   Genes: UMNK88_1621

32. Enoyl-[acyl-carrier-protein] reductase (NADPH) (n-C18:0) (EAR180y), EC 1.3.1.10
   H+ + Nicotinamide adenine dinucleotide phosphate - reduced + Trans-octadec-2-enoyl-[acyl-carrier protein] → Nicotinamide adenine dinucleotide phosphate + Octadecanoyl-ACP (n-C18:0ACP)  (cytosol)
   Genes: UMNK88_1621

33. Acyl-[acyl-carrier-protein] synthetase (n-C14:0) (AACPS1), EC 6.2.1.20
   Acyl carrier protein + ATP + Tetradecanoate (n-C14:0) → AMP + Myristoyl-ACP (n-C14:0ACP) + Diphosphate  (cytosol)
   Genes: UMNK88_3521 and acpP

34. Fatty-acyl-ACP hydrolase (FA140ACPHi), EC 3.1.2.14
   H2O + Myristoyl-ACP (n-C14:0ACP) → Acyl carrier protein + H+ + Tetradecanoate (n-C14:0)  (cytosol)
   Genes: UMNK88_454

35. Acyl-[acyl-carrier-protein] synthetase  (n-C14:1) (AACPS2), EC 6.2.1.20
   Acyl carrier protein + ATP + Tetradecenoate (n-C14:1) → AMP + Diphosphate + Cis-tetradec-7-enoyl-[acyl-carrier protein] (n-C14:1)  (cytosol)
   Genes: UMNK88_3521 and acpP

36. 3-oxoacyl-[acyl-carrier-protein] synthase (n-C16:1) (3OAS161), EC 2.3.1.41
   H+ + Malonyl-[acyl-carrier protein] + Cis-tetradec-7-enoyl-[acyl-carrier protein] (n-C14:1) → 3-oxo-cis-palm-9-eoyl-[acyl-carrier protein] + Acyl carrier protein + CO2  (cytosol)
   Genes: UMNK88_2876

37. 3-oxoacyl-[acyl-carrier-protein] reductase (n-C16:1) (3OAR161), EC 1.1.1.100
   3-oxo-cis-palm-9-eoyl-[acyl-carrier protein] + H+ + Nicotinamide adenine dinucleotide phosphate - reduced → (R)-3-hydroxy-cis-palm-9-eoyl-[acyl-carrier protein] + Nicotinamide adenine dinucleotide phosphate  (cytosol)
   Genes: fabG

38. 3-hydroxyacyl-[acyl-carrier-protein] dehydratase (n-C16:1) (3HAD161), EC 4.2.1.61
   (R)-3-hydroxy-cis-palm-9-eoyl-[acyl-carrier protein] → H2O + Trans-3-cis-9-palmitoleoyl-[acyl-carrier protein]  (cytosol)
   Genes: fabZ or fabA

39. Enoyl-[acyl-carrier-protein] reductase (NADH) (n-C16:1) (EAR161x), EC 1.3.1.9
   H+ + Nicotinamide adenine dinucleotide - reduced + Trans-3-cis-9-palmitoleoyl-[acyl-carrier protein] → Cis-hexadec-9-enoyl-[acyl-carrier protein] (n-C16:1) + Nicotinamide adenine dinucleotide  (cytosol)
   Genes: UMNK88_1621

40. 3-oxoacyl-[acyl-carrier-protein] synthase (n-C18:1) (3OAS181), EC 2.3.1.179
   H+ + Cis-hexadec-9-enoyl-[acyl-carrier protein] (n-C16:1) + Malonyl-[acyl-carrier protein] → 3-oxo-cis-vacc-11-enoyl-[acyl-carrier protein] + Acyl carrier protein + CO2  (cytosol)
   Genes: fabF

41. 3-oxoacyl-[acyl-carrier-protein] reductase (n-C18:1) (3OAR181), EC 1.1.1.100
   3-oxo-cis-vacc-11-enoyl-[acyl-carrier protein] + H+ + Nicotinamide adenine dinucleotide phosphate - reduced → (R)-3-hydroxy-cis-vacc-11-enoyl-[acyl-carrier protein] + Nicotinamide adenine dinucleotide phosphate  (cytosol)
   Genes: fabG

42. 3-hydroxyacyl-[acyl-carrier-protein] dehydratase (n-C18:1) (3HAD181), EC 4.2.1.61
   (R)-3-hydroxy-cis-vacc-11-enoyl-[acyl-carrier protein] → H2O + Trans-3-cis-11-vacceoyl-[acyl-carrier protein]  (cytosol)
   Genes: fabA or fabZ

43. Enoyl-[acyl-carrier-protein] reductase (NADH) (n-C18:1) (EAR181x), EC 1.3.1.9
   H+ + Nicotinamide adenine dinucleotide - reduced + Trans-3-cis-11-vacceoyl-[acyl-carrier protein] → Nicotinamide adenine dinucleotide + Cis-octadec-11-enoyl-[acyl-carrier protein] (n-C18:1)  (cytosol)
   Genes: UMNK88_1621

44. Enoyl-[acyl-carrier-protein] reductase (NADPH) (n-C18:1) (EAR181y), EC 1.3.1.10
   H+ + Nicotinamide adenine dinucleotide phosphate - reduced + Trans-3-cis-11-vacceoyl-[acyl-carrier protein] → Nicotinamide adenine dinucleotide phosphate + Cis-octadec-11-enoyl-[acyl-carrier protein] (n-C18:1)  (cytosol)
   Genes: UMNK88_1621

45. Acyl-[acyl-carrier-protein] synthetase  (n-C16:0) (AACPS3), EC 6.2.1.20
   Acyl carrier protein + ATP + Hexadecanoate (n-C16:0) → AMP + Palmitoyl-ACP (n-C16:0ACP) + Diphosphate  (cytosol)
   Genes: UMNK88_3521 and acpP

46. Fatty-acyl-ACP hydrolase (FA160ACPHi), EC 3.1.2.14
   H2O + Palmitoyl-ACP (n-C16:0ACP) → Acyl carrier protein + H+ + Hexadecanoate (n-C16:0)  (cytosol)
   Genes: UMNK88_454

47. Acyl-[acyl-carrier-protein] synthetase  (n-C16:1) (AACPS4)
   Acyl carrier protein + ATP + Hexadecenoate (n-C16:1) → AMP + Cis-hexadec-9-enoyl-[acyl-carrier protein] (n-C16:1) + Diphosphate  (cytosol)
   Genes: UMNK88_3521 and acpP

48. Fatty-acyl-ACP hydrolase (FA161ACPHi), EC 3.1.2.14
   H2O + Cis-hexadec-9-enoyl-[acyl-carrier protein] (n-C16:1) → Acyl carrier protein + H+ + Hexadecenoate (n-C16:1)  (cytosol)
   Genes: UMNK88_454

49. Acyl-[acyl-carrier-protein] synthetase  (n-C18:1) (AACPS5)
   Acyl carrier protein + ATP + Octadecenoate (n-C18:1) → AMP + Cis-octadec-11-enoyl-[acyl-carrier protein] (n-C18:1) + Diphosphate  (cytosol)
   Genes: UMNK88_3521 and acpP

50. Acyl-[acyl-carrier-protein] synthetase  (n-C18:0) (AACPS6), EC 6.2.1.20
   Acyl carrier protein + ATP + Octadecanoate (n-C18:0) → AMP + Octadecanoyl-ACP (n-C18:0ACP) + Diphosphate  (cytosol)
   Genes: UMNK88_3521 and acpP

51. Acyl-[acyl-carrier-protein] synthetase  (n-C12:0) (AACPS7), EC 6.2.1.
   Acyl carrier protein + ATP + Dodecanoate (n-C12:0) → AMP + Dodecanoyl-ACP (n-C12:0ACP) + Diphosphate  (cytosol)
   Genes: UMNK88_3521 and acpP

52. Fatty-acyl-ACP hydrolase (FA120ACPHi), EC 3.1.2.21
   Dodecanoyl-ACP (n-C12:0ACP) + H2O → Acyl carrier protein + Dodecanoate (n-C12:0) + H+  (cytosol)
   Genes: UMNK88_454

53. Acyl-[acyl-carrier-protein] synthetase  (n-C10:0) (AACPS8), EC 6.2.1.20
   Acyl carrier protein + ATP + Decanoate (n-C10:0) → AMP + Decanoyl-ACP (n-C10:0ACP) + Diphosphate  (cytosol)
   Genes: UMNK88_3521 and acpP

54. Fatty-acyl-ACP hydrolase (FA100ACPHi), EC 3.1.2.21
   Decanoyl-ACP (n-C10:0ACP) + H2O → Acyl carrier protein + Decanoate (n-C10:0) + H+  (cytosol)
   Genes: UMNK88_454

55. Acyl-[acyl-carrier-protein] synthetase  (n-C8:0) (AACPS9), EC 6.2.1.
   Acyl carrier protein + ATP + Octanoate (n-C8:0) → AMP + Octanoyl-ACP (n-C8:0ACP) + Diphosphate  (cytosol)
   Genes: UMNK88_3521 and acpP

56. Fatty-acyl-ACP hydrolase (FA80ACPHi), EC 3.1.2.21
   H2O + Octanoyl-ACP (n-C8:0ACP) → Acyl carrier protein + H+ + Octanoate (n-C8:0)  (cytosol)
   Genes: UMNK88_454

57. Enoyl-[acyl-carrier-protein] reductase (NADPH) (n-C16:1) (EAR161y), EC 1.3.1.10
   H+ + Nicotinamide adenine dinucleotide phosphate - reduced + Trans-3-cis-9-palmitoleoyl-[acyl-carrier protein] → Cis-hexadec-9-enoyl-[acyl-carrier protein] (n-C16:1) + Nicotinamide adenine dinucleotide phosphate  (cytosol)
   Genes: UMNK88_1621

58. Fatty-acyl-ACP hydrolase (FA141ACPHi), EC 3.1.2.14
   H2O + Cis-tetradec-7-enoyl-[acyl-carrier protein] (n-C14:1) → Acyl carrier protein + H+ + Tetradecenoate (n-C14:1)  (cytosol)
   Genes: UMNK88_454

59. Enoyl-[acyl-carrier-protein] reductase (NADPH) (n-C16:0) (EAR160y), EC 1.3.1.10
   H+ + Nicotinamide adenine dinucleotide phosphate - reduced + Trans-Hexadec-2-enoyl-[acyl-carrier protein] → Nicotinamide adenine dinucleotide phosphate + Palmitoyl-ACP (n-C16:0ACP)  (cytosol)
   Genes: UMNK88_1621

60. Enoyl-[acyl-carrier-protein] reductase (NADPH) (n-C14:0) (EAR140y), EC 2.3.1.86
   H+ + Nicotinamide adenine dinucleotide phosphate - reduced + Trans-Tetradec-2-enoyl-[acyl-carrier protein] → Myristoyl-ACP (n-C14:0ACP) + Nicotinamide adenine dinucleotide phosphate  (cytosol)
   Genes: UMNK88_1621

61. Enoyl-[acyl-carrier-protein] reductase (NADPH) (n-C12:0) (EAR120y), EC 2.3.1.86
   H+ + Nicotinamide adenine dinucleotide phosphate - reduced + Trans-Dodec-2-enoyl-[acyl-carrier protein] → Dodecanoyl-ACP (n-C12:0ACP) + Nicotinamide adenine dinucleotide phosphate  (cytosol)
   Genes: UMNK88_1621

62. Enoyl-[acyl-carrier-protein] reductase (NADPH) (n-C10:0) (EAR100y), EC 2.3.1.86
   H+ + Nicotinamide adenine dinucleotide phosphate - reduced + Trans-Dec-2-enoyl-[acyl-carrier protein] → Decanoyl-ACP (n-C10:0ACP) + Nicotinamide adenine dinucleotide phosphate  (cytosol)
   Genes: UMNK88_1621

63. Trans-2-decenoyl-ACP isomerase (T2DECAI)
   Trans-Dec-2-enoyl-[acyl-carrier protein] ⇌ Cis-dec-3-enoyl-[acyl-carrier protein] (n-C10:1)  (cytosol)
   Genes: fabA

64. 3-oxoacyl-[acyl-carrier-protein] synthase (n-C12:1) (3OAS121), EC 2.3.1.41
   Cis-dec-3-enoyl-[acyl-carrier protein] (n-C10:1) + H+ + Malonyl-[acyl-carrier protein] → 3-oxo-cis-dodec-5-enoyl-[acyl-carrier protein] + Acyl carrier protein + CO2  (cytosol)
   Genes: UMNK88_2876

65. 3-oxoacyl-[acyl-carrier-protein] reductase (n-C12:1) (3OAR121), EC 1.1.1.100
   3-oxo-cis-dodec-5-enoyl-[acyl-carrier protein] + H+ + Nicotinamide adenine dinucleotide phosphate - reduced → (R)-3-hydroxy-cis-dodec-5-enoyl-[acyl-carrier protein] + Nicotinamide adenine dinucleotide phosphate  (cytosol)
   Genes: fabG

66. 3-hydroxyacyl-[acyl-carrier-protein] dehydratase (n-C12:1) (3HAD121), EC 4.2.1.61
   (R)-3-hydroxy-cis-dodec-5-enoyl-[acyl-carrier protein] → H2O + Trans-3-cis-5-dodecenoyl-[acyl-carrier protein]  (cytosol)
   Genes: fabZ or fabA

67. Enoyl-[acyl-carrier-protein] reductase (NADH) (n-C12:1) (EAR121x), EC 1.3.1.9
   H+ + Nicotinamide adenine dinucleotide - reduced + Trans-3-cis-5-dodecenoyl-[acyl-carrier protein] → Cis-dodec-5-enoyl-[acyl-carrier protein] (n-C12:1) + Nicotinamide adenine dinucleotide  (cytosol)
   Genes: UMNK88_1621

68. 3-oxoacyl-[acyl-carrier-protein] synthase (n-C14:1) (3OAS141), EC 2.3.1.41
   Cis-dodec-5-enoyl-[acyl-carrier protein] (n-C12:1) + H+ + Malonyl-[acyl-carrier protein] → 3-oxo-cis-myristol-7-eoyl-[acyl-carrier protein] + Acyl carrier protein + CO2  (cytosol)
   Genes: UMNK88_2876

69. 3-oxoacyl-[acyl-carrier-protein] reductase (n-C14:1) (3OAR141), EC 1.1.1.100
   3-oxo-cis-myristol-7-eoyl-[acyl-carrier protein] + H+ + Nicotinamide adenine dinucleotide phosphate - reduced → (R)-3-hydroxy-cis-myristol-7-eoyl-[acyl-carrier protein] + Nicotinamide adenine dinucleotide phosphate  (cytosol)
   Genes: fabG

70. 3-hydroxyacyl-[acyl-carrier-protein] dehydratase (n-C14:1) (3HAD141), EC 4.2.1.61
   (R)-3-hydroxy-cis-myristol-7-eoyl-[acyl-carrier protein] → H2O + Trans-3-cis-7-myristoleoyl-[acyl-carrier protein]  (cytosol)
   Genes: fabA or fabZ

71. Enoyl-[acyl-carrier-protein] reductase (NADH) (n-C14:1) (EAR141x), EC 1.3.1.9
   H+ + Nicotinamide adenine dinucleotide - reduced + Trans-3-cis-7-myristoleoyl-[acyl-carrier protein] → Nicotinamide adenine dinucleotide + Cis-tetradec-7-enoyl-[acyl-carrier protein] (n-C14:1)  (cytosol)
   Genes: UMNK88_1621

72. Enoyl-[acyl-carrier-protein] reductase (NADPH) (n-C14:1) (EAR141y), EC 1.3.1.10
   H+ + Nicotinamide adenine dinucleotide phosphate - reduced + Trans-3-cis-7-myristoleoyl-[acyl-carrier protein] → Nicotinamide adenine dinucleotide phosphate + Cis-tetradec-7-enoyl-[acyl-carrier protein] (n-C14:1)  (cytosol)
   Genes: UMNK88_1621

73. Enoyl-[acyl-carrier-protein] reductase (NADPH) (n-C12:1) (EAR121y), EC 1.3.1.10
   H+ + Nicotinamide adenine dinucleotide phosphate - reduced + Trans-3-cis-5-dodecenoyl-[acyl-carrier protein] → Cis-dodec-5-enoyl-[acyl-carrier protein] (n-C12:1) + Nicotinamide adenine dinucleotide phosphate  (cytosol)
   Genes: UMNK88_1621

74. Enoyl-[acyl-carrier-protein] reductase (NADPH) (n-C8:0) (EAR80y), EC 2.3.1.86
   H+ + Nicotinamide adenine dinucleotide phosphate - reduced + Trans-Oct-2-enoyl-[acyl-carrier protein] → Nicotinamide adenine dinucleotide phosphate + Octanoyl-ACP (n-C8:0ACP)  (cytosol)
   Genes: UMNK88_1621

75. Enoyl-[acyl-carrier-protein] reductase (NADPH) (n-C6:0) (EAR60y), EC 2.3.1.86
   H+ + Nicotinamide adenine dinucleotide phosphate - reduced + Trans-Hex-2-enoyl-[acyl-carrier protein] → Hexanoyl-ACP (n-C6:0ACP) + Nicotinamide adenine dinucleotide phosphate  (cytosol)
   Genes: UMNK88_1621

76. Enoyl-[acyl-carrier-protein] reductase (NADPH) (n-C4:0) (EAR40y), EC 2.3.1.86
   But-2-enoyl-[acyl-carrier protein] + H+ + Nicotinamide adenine dinucleotide phosphate - reduced → Butyryl-ACP (n-C4:0ACP) + Nicotinamide adenine dinucleotide phosphate  (cytosol)
   Genes: UMNK88_1621

77. D-alanine-D-alanine ligase (reversible) (ALAALAr), EC 6.3.2.4
   2 D-Alanine + ATP ⇌ ADP + D-Alanyl-D-alanine + H+ + Phosphate  (cytosol)
   Genes: UMNK88_429 or UMNK88_92

78. UDP-N-acetylmuramoyl-L-alanyl-D-glutamyl-meso-2,6-diaminopimeloyl-D-alanyl-D-alanine synthetase (UGMDDS), EC 6.3.2.10
   D-Alanyl-D-alanine + ATP + UDP-N-acetylmuramoyl-L-alanyl-D-gamma-glutamyl-meso-2,6-diaminopimelate → ADP + H+ + Phosphate + UDP-N-acetylmuramoyl-L-alanyl-D-glutamyl-meso-2,6-diaminopimeloyl-D-alanyl-D-alanine  (cytosol)
   Genes: murF

79. Phospho-N-acetylmuramoyl-pentapeptide-transferase (meso-2,6-diaminopimelate) (PAPPT3), EC 2.7.8.13
   Undecaprenyl phosphate + UDP-N-acetylmuramoyl-L-alanyl-D-glutamyl-meso-2,6-diaminopimeloyl-D-alanyl-D-alanine → Undecaprenyl-diphospho-N-acetylmuramoyl-L-alanyl-D-glutamyl-meso-2,6-diaminopimeloyl-D-alanyl-D-alanine + UMP  (cytosol)
   Genes: mraY

80. UDP-N-acetylglucosamine-N-acetylmuramyl-(pentapeptide)pyrophosphoryl-undecaprenol N-acetylglucosamine transferase (UAGPT3), EC 2.4.1.227
   UDP-N-acetyl-D-glucosamine + Undecaprenyl-diphospho-N-acetylmuramoyl-L-alanyl-D-glutamyl-meso-2,6-diaminopimeloyl-D-alanyl-D-alanine → H+ + Undecaprenyl-diphospho-N-acetylmuramoyl-(N-acetylglucosamine)-L-ala-D-glu-meso-2,6-diaminopimeloyl-D-ala-D-ala + UDP  (cytosol)
   Genes: murG

81. Ethanolamine ammonia-lyase (ETHAAL), EC 4.3.1.7
   Ethanolamine → Acetaldehyde + Ammonium  (cytosol)
   Genes: UMNK88_3043 and UMNK88_3044

82. Fatty-acid-CoA ligase (decanoate transport via vectoral Co-A coupling) (FACOAL100t2pp)
   ATP [cytosol] + Coenzyme A [cytosol] + Decanoate (n-C10:0) [periplasm] + H+ [periplasm] → AMP [cytosol] + Decanoyl-CoA (n-C10:0CoA) [cytosol] + H+ [cytosol] + Diphosphate [cytosol]
   Genes: UMNK88_2275 or UMNK88_2164

83. Fatty-acid-CoA thioesterase (decanoate) (FACOAE100), EC 3.1.2.2
   Decanoyl-CoA (n-C10:0CoA) + H2O → Coenzyme A + Decanoate (n-C10:0) + H+  (cytosol)
   Genes: tesB

84. Fatty-acid-CoA ligase (dodecanoate transport via vectoral Co-A coupling) (FACOAL120t2pp)
   ATP [cytosol] + Coenzyme A [cytosol] + Dodecanoate (n-C12:0) [periplasm] + H+ [periplasm] → AMP [cytosol] + Dodecanoyl-CoA (n-C12:0CoA) [cytosol] + H+ [cytosol] + Diphosphate [cytosol]
   Genes: UMNK88_2164 or UMNK88_2275

85. Fatty-acid-CoA thioesterase (dodecanoate) (FACOAE120), EC 3.1.2.2
   Dodecanoyl-CoA (n-C12:0CoA) + H2O → Coenzyme A + Dodecanoate (n-C12:0) + H+  (cytosol)
   Genes: tesB

86. Fatty-acid-CoA ligase (tetradecanoate transport via vectoral Co-A coupling) (FACOAL140t2pp)
   ATP [cytosol] + Coenzyme A [cytosol] + H+ [periplasm] + Tetradecanoate (n-C14:0) [periplasm] → AMP [cytosol] + H+ [cytosol] + Diphosphate [cytosol] + Tetradecanoyl-CoA (n-C14:0CoA) [cytosol]
   Genes: UMNK88_2164 or UMNK88_2275

87. Fatty-acid-CoA thioesterase (tetradecanoate) (FACOAE140), EC 3.1.2.2
   H2O + Tetradecanoyl-CoA (n-C14:0CoA) → Coenzyme A + H+ + Tetradecanoate (n-C14:0)  (cytosol)
   Genes: tesB

88. Fatty-acid-CoA ligase (tetradecenoate transport via vectoral Co-A coupling) (FACOAL141t2pp)
   ATP [cytosol] + Coenzyme A [cytosol] + H+ [periplasm] + Tetradecenoate (n-C14:1) [periplasm] → AMP [cytosol] + H+ [cytosol] + Diphosphate [cytosol] + Tetradecenoyl-CoA (n-C14:1CoA) [cytosol]
   Genes: UMNK88_2164 or UMNK88_2275

89. Fatty-acid-CoA thioesterase (tetradecenoate) (FACOAE141)
   H2O + Tetradecenoyl-CoA (n-C14:1CoA) → Coenzyme A + H+ + Tetradecenoate (n-C14:1)  (cytosol)
   Genes: tesB

90. Fatty-acid-CoA ligase (hexadecanoate transport via vectoral Co-A coupling) (FACOAL160t2pp)
   ATP [cytosol] + Coenzyme A [cytosol] + H+ [periplasm] + Hexadecanoate (n-C16:0) [periplasm] → AMP [cytosol] + H+ [cytosol] + Palmitoyl-CoA (n-C16:0CoA) [cytosol] + Diphosphate [cytosol]
   Genes: UMNK88_2164 or UMNK88_2275

91. Fatty-acid-CoA thioesterase (hexadecanoate) (FACOAE160), EC 3.1.2.22, 3.1.2.2
   H2O + Palmitoyl-CoA (n-C16:0CoA) → Coenzyme A + H+ + Hexadecanoate (n-C16:0)  (cytosol)
   Genes: tesB

92. Fatty-acid-CoA ligase (hexadecenoate transport via vectoral Co-A coupling) (FACOAL161t2pp)
   ATP [cytosol] + Coenzyme A [cytosol] + H+ [periplasm] + Hexadecenoate (n-C16:1) [periplasm] → AMP [cytosol] + H+ [cytosol] + Hexadecenoyl-CoA (n-C16:1CoA) [cytosol] + Diphosphate [cytosol]
   Genes: UMNK88_2275 or UMNK88_2164

93. Fatty-acid-CoA thioesterase (hexadecenoate) (FACOAE161)
   H2O + Hexadecenoyl-CoA (n-C16:1CoA) → Coenzyme A + H+ + Hexadecenoate (n-C16:1)  (cytosol)
   Genes: tesB

94. Fatty-acid-CoA ligase (octadecanoate transport via vectoral Co-A coupling) (FACOAL180t2pp)
   ATP [cytosol] + Coenzyme A [cytosol] + H+ [periplasm] + Octadecanoate (n-C18:0) [periplasm] → AMP [cytosol] + H+ [cytosol] + Diphosphate [cytosol] + Stearoyl-CoA (n-C18:0CoA) [cytosol]
   Genes: UMNK88_2164 or UMNK88_2275

95. Fatty-acid-CoA thioesterase (octadecanoate) (FACOAE180), EC 3.1.2.2
   H2O + Stearoyl-CoA (n-C18:0CoA) → Coenzyme A + H+ + Octadecanoate (n-C18:0)  (cytosol)
   Genes: tesB

96. Fatty-acid-CoA ligase (octadecenoate transport via vectoral Co-A coupling) (FACOAL181t2pp)
   ATP [cytosol] + Coenzyme A [cytosol] + H+ [periplasm] + Octadecenoate (n-C18:1) [periplasm] → AMP [cytosol] + H+ [cytosol] + Octadecenoyl-CoA (n-C18:1CoA) [cytosol] + Diphosphate [cytosol]
   Genes: UMNK88_2275 or UMNK88_2164

97. Fatty-acid-CoA thioesterase (octadecenoate) (FACOAE181)
   H2O + Octadecenoyl-CoA (n-C18:1CoA) → Coenzyme A + H+ + Octadecenoate (n-C18:1)  (cytosol)
   Genes: tesB

98. Fatty-acid-CoA ligase (hexanoate transport via vectoral Co-A coupling) (FACOAL60t2pp)
   ATP [cytosol] + Coenzyme A [cytosol] + H+ [periplasm] + Hexanoate (n-C6:0) [periplasm] → AMP [cytosol] + H+ [cytosol] + Hexanoyl-CoA (n-C6:0CoA) [cytosol] + Diphosphate [cytosol]
   Genes: UMNK88_2275 or UMNK88_2164

99. Fatty-acid-CoA thioesterase (hexanoate) (FACOAE60)
   H2O + Hexanoyl-CoA (n-C6:0CoA) → Coenzyme A + H+ + Hexanoate (n-C6:0)  (cytosol)
   Genes: tesB

100. Fatty-acid-CoA ligase (octanoate transport via vectoral Co-A coupling) (FACOAL80t2pp)
   ATP [cytosol] + Coenzyme A [cytosol] + H+ [periplasm] + Octanoate (n-C8:0) [periplasm] → AMP [cytosol] + H+ [cytosol] + Octanoyl-CoA (n-C8:0CoA) [cytosol] + Diphosphate [cytosol]
   Genes: UMNK88_2275 or UMNK88_2164

101. Fatty-acid-CoA thioesterase (octanoate) (FACOAE80)
   H2O + Octanoyl-CoA (n-C8:0CoA) → Coenzyme A + H+ + Octanoate (n-C8:0)  (cytosol)
   Genes: tesB

102. Glucosamine-1-phosphate N-acetyltransferase (G1PACT), EC 2.3.1.4, 2.3.1.157
   Acetyl-CoA + D-Glucosamine 1-phosphate → N-Acetyl-D-glucosamine 1-phosphate + Coenzyme A + H+  (cytosol)
   Genes: glmU

103. UDP-N-acetylglucosamine diphosphorylase (UAGDP), EC 2.7.7.23
   N-Acetyl-D-glucosamine 1-phosphate + H+ + UTP → Diphosphate + UDP-N-acetyl-D-glucosamine  (cytosol)
   Genes: glmU

104. UDP-N-acetylglucosamine:undecaprenylphosphate N-acetylglucosamine -1-phosphate transferase (ACGAMT)
   UDP-N-acetyl-D-glucosamine + Undecaprenyl phosphate → UMP + Undecaprenyl diphospho N-acetyl-glucosamine  (cytosol)
   Genes: wecA

105. UDP-N-acetyl-D-mannosaminuronic acid transferase (ACMAMUT), EC 2.4.1.180
   UDP-N-acetyl-D-mannosaminouronate + Undecaprenyl diphospho N-acetyl-glucosamine → H+ + UDP + Undecaprenyl-diphospho-N-acetylglucosamine-N-acetylmannosaminuronate  (cytosol)
   Genes: UMNK88_4604

106. DTDP-N-4-acetamido-4,6-dideoxy-D-galactose transferase (AADDGT), EC 2.4.1.325
   DTDP-4-acetamido-4,6-dideoxy-D-galactose + Undecaprenyl-diphospho-N-acetylglucosamine-N-acetylmannosaminuronate → DTDP + H+ + Undecaprenyl-diphospho N-acetylglucosamine-N-acetylmannosaminuronate-N-acetamido-4,6-dideoxy-D-galactose  (cytosol)
   Genes: UMNK88_4602

107. UDP-N-acetylglucosamine 2-epimerase (UAG2E), EC 5.1.3.14
   UDP-N-acetyl-D-glucosamine ⇌ UDP-N-acetyl-D-mannosamine  (cytosol)
   Genes: UMNK88_4595

108. UDP-N-acetyl-D-mannosamine oxidoreductase (UACMAMO), EC 1.1.1.336
   H2O + 2 Nicotinamide adenine dinucleotide + UDP-N-acetyl-D-mannosamine → 3 H+ + 2 Nicotinamide adenine dinucleotide - reduced + UDP-N-acetyl-D-mannosaminouronate  (cytosol)
   Genes: UMNK88_4596

109. UDP-N-acetylglucosamine 1-carboxyvinyltransferase (UAGCVT), EC 2.5.1.7
   Phosphoenolpyruvate + UDP-N-acetyl-D-glucosamine → Phosphate + UDP-N-acetyl-3-O-(1-carboxyvinyl)-D-glucosamine  (cytosol)
   Genes: murA

110. UDP-N-acetylenolpyruvoylglucosamine reductase (UAPGR), EC 1.3.1.98
   H+ + Nicotinamide adenine dinucleotide phosphate - reduced + UDP-N-acetyl-3-O-(1-carboxyvinyl)-D-glucosamine → Nicotinamide adenine dinucleotide phosphate + UDP-N-acetylmuramate  (cytosol)
   Genes: murB

111. UDP-N-acetylmuramoyl-L-alanine synthetase (UAMAS), EC 6.3.2.8
   L-Alanine + ATP + UDP-N-acetylmuramate → ADP + H+ + Phosphate + UDP-N-acetylmuramoyl-L-alanine  (cytosol)
   Genes: murC

112. UDP-N-acetylmuramoyl-L-alanyl-D-glutamate synthetase (UAMAGS), EC 6.3.2.9
   ATP + D-Glutamate + UDP-N-acetylmuramoyl-L-alanine → ADP + H+ + Phosphate + UDP-N-acetylmuramoyl-L-alanyl-D-glutamate  (cytosol)
   Genes: murD

113. UDP-N-acetylmuramoyl-L-alanyl-D-glutamyl-meso-2,6-diaminopimelate synthetase (UAAGDS), EC 6.3.2.13
   Meso-2,6-Diaminoheptanedioate + ATP + UDP-N-acetylmuramoyl-L-alanyl-D-glutamate → ADP + H+ + Phosphate + UDP-N-acetylmuramoyl-L-alanyl-D-gamma-glutamyl-meso-2,6-diaminopimelate  (cytosol)
   Genes: murE

114. Glucose-1-phosphate thymidylyltransferase (G1PTT), EC 2.7.7.24
   DTTP + D-Glucose 1-phosphate + H+ → DTDPglucose + Diphosphate  (cytosol)
   Genes: rfbA or rfbA

115. DTDPglucose 4,6-dehydratase (TDPGDH), EC 4.2.1.46
   DTDPglucose → DTDP-4-dehydro-6-deoxy-D-glucose + H2O  (cytosol)
   Genes: rfbB or rfbB

116. DTDP-4-amino-4,6-dideoxy-D-glucose transaminase (TDPAGTA), EC 2.6.1.59
   DTDP-4-dehydro-6-deoxy-D-glucose + L-Glutamate → 2-Oxoglutarate + DTDP-4-amino-4,6-dideoxy-D-galactose  (cytosol)
   Genes: wecE

117. DTDP-4-amino-4,6-dideoxy-D-glucose acetyltransferase (TDPADGAT), EC 2.3.1.210
   Acetyl-CoA + DTDP-4-amino-4,6-dideoxy-D-galactose → Coenzyme A + DTDP-4-acetamido-4,6-dideoxy-D-galactose + H+  (cytosol)
   Genes: wecD

118. DTDP-4-dehydrorhamnose 3,5-epimerase (TDPDRE), EC 5.1.3.13
   DTDP-4-dehydro-6-deoxy-D-glucose → DTDP-4-dehydro-6-deoxy-L-mannose  (cytosol)
   Genes: rfbC

119. DTDP-4-dehydrorhamnose reductase (TDPDRR), EC 1.1.1.133
   DTDP-4-dehydro-6-deoxy-L-mannose + H+ + Nicotinamide adenine dinucleotide phosphate - reduced → DTDP-L-rhamnose + Nicotinamide adenine dinucleotide phosphate  (cytosol)
   Genes: rfbD

120. Glutamine-fructose-6-phosphate transaminase (GF6PTA), EC 2.6.1.16
   D-Fructose 6-phosphate + L-Glutamine → D-Glucosamine 6-phosphate + L-Glutamate  (cytosol)
   Genes: glmS

121. Phosphoglucosamine mutase (PGAMT), EC 5.4.2.10
   D-Glucosamine 1-phosphate ⇌ D-Glucosamine 6-phosphate  (cytosol)
   Genes: glmM

122. Glutamate racemase (GLUR), EC 5.1.1.3
   D-Glutamate ⇌ L-Glutamate  (cytosol)
   Genes: murI

123. UTP-glucose-1-phosphate uridylyltransferase (irreversible) (GALUi), EC 2.7.7.9, 2.7.7.64
   D-Glucose 1-phosphate + H+ + UTP → Diphosphate + UDPglucose  (cytosol)
   Genes: galU

124. UDPglucose 6-dehydrogenase (UDPGD), EC 1.1.1.22
   H2O + 2 Nicotinamide adenine dinucleotide + UDPglucose → 3 H+ + 2 Nicotinamide adenine dinucleotide - reduced + UDP-D-glucuronate  (cytosol)
   Genes: UMNK88_2576

125. Myo-inositol 1-phosphatase (MI1PP), EC 3.1.3.25
   H2O + 1D-myo-Inositol 1-phosphate → Myo-Inositol + Phosphate  (cytosol)
   Genes: UMNK88_3186

126. Undecaprenyl-diphosphatase (UDCPDP)
   H2O + Undecaprenyl diphosphate → H+ + Phosphate + Undecaprenyl phosphate  (cytosol)
   Genes: UMNK88_882 or UMNK88_1609 or uppP

127. Undecaprenyl phosphate 4-amino-4-deoxy L-arabinose synthase (UPLA4NT)
   Undecaprenyl phosphate + Uridine 5''-diphospho-{beta}-4-deoxy-4-amino-L-arabinose → Undecaprenyl phosphate-4-amino-4-deoxy-L-arabinose + UDP  (cytosol)
   Genes: UMNK88_2806

128. Undecaprenyl-diphosphatase (periplasm) (UDCPDPpp)
   H2O + Undecaprenyl diphosphate → H+ + Phosphate + Undecaprenyl phosphate  (periplasm)
   Genes: UMNK88_1609 or uppP or UMNK88_882

129. GDP-4-dehydro-6-deoxy-D-mannose epimerase (GDMANE), EC 5
   GDP-4-dehydro-6-deoxy-D-mannose → GDP-4-oxo-L-fucose  (cytosol)
   Genes: UMNK88_2597

130. GDP-4-oxo-L-fucose reductase (GOFUCR), EC 1.1.1.271
   GDP-4-oxo-L-fucose + H+ + Nicotinamide adenine dinucleotide phosphate - reduced → GDP-L-fucose + Nicotinamide adenine dinucleotide phosphate  (cytosol)
   Genes: UMNK88_2597

131. GDP-mannose mannosyl hydrolase (GDPMNH)
   GDP-D-mannose + H2O → GDP + H+ + D-Mannose  (cytosol)
   Genes: UMNK88_2596

132. GDP-mannose phyrophosphatase (GDPMNP), EC 3.6.1.-, 3.6.1.21
   GDP-D-mannose + H2O → GMP + 2 H+ + D-Mannose 1-phosphate  (cytosol)
   Genes: UMNK88_3061

133. Mannose-1-phosphate guanylyltransferase (GDP) (MAN1PT2), EC 2.7.7.22
   GDP + H+ + D-Mannose 1-phosphate → GDP-D-mannose + Phosphate  (cytosol)
   Genes: UMNK88_2594

134. GDP-D-mannose dehydratase (GMAND), EC 4.2.1.47
   GDP-D-mannose → GDP-4-dehydro-6-deoxy-D-mannose + H2O  (cytosol)
   Genes: gmd

Genes: fabA, fabZ, UMNK88_2876, fabF, fabG, UMNK88_3521, acpP, UMNK88_4602, wecA, UMNK88_4604, UMNK88_429, UMNK88_92, UMNK88_3043, UMNK88_3044, UMNK88_454, tesB, UMNK88_2275, UMNK88_2164, UMNK88_1621, glmU, rfbA, UMNK88_2597, UMNK88_2596, UMNK88_3061, glmS, galU, gmd, murI, UMNK88_2594, UMNK88_3186, glmM, mraY, wecD, wecE, rfbD, rfbB, murE, UMNK88_4596, UMNK88_4595, murA, murG, murD, murC, murB, UMNK88_882, UMNK88_1609, uppP, UMNK88_2576, murF, UMNK88_2806, rfbC